Relations of Homo sapiens CCDC88B in Comparative Toxicogenomics Database, through Pathway Commons

CCDC88B is affected by 17beta-estradiol [PMID 31614463]; Arsenic [PMID 25304211]; acrylamide [PMID 28959563, 32763439]; all-trans-retinoic acid [PMID 33167477]; aristolochic acid A [PMID 33212167]; bisphenol A [PMID 25181051, 31601247, 36232920]; cisplatin [PMID 27392435, 27594783]; copper(II) sulfate [PMID 19549813]; diuron [PMID 35967413]; menadione [PMID 20044591]; ozone [PMID 35430440]; paracetamol [PMID 26690555]; sodium arsenite [PMID 29301061]; valproic acid [PMID 29154799].